Pathway: pentose phosphate pathway
Organism: Formosa agariphila (strain DSM 15362 / KCTC 12365 / LMG 23005 / KMM 3901 / M-2Alg 35-1)

Class: Carbohydrate degradation

Sub-pathway: D-ribulose 5-phosphate from D-glucose 6-phosphate (oxidative stage)
Step 2 of 3: 6-phosphogluconolactonase, gene pgl, UniProt T2KMF9, EC 3.1.1.31
  6-phospho-D-glucono-1,5-lactone + H2O = 6-phospho-D-gluconate + H(+) [RHEA:12556]
  Location: Cytoplasm
  Evidence for the pathway: by similarity
